Molecular Mechanisms, Biomarkers and Emerging Therapies for Chemotherapy Resistant TNBC
Molecular Mechanisms, Biomarkers and Emerging Therapies for Chemotherapy Resistant TNBC. Paola Ferrari, et al. Int J Mol Sci. 2022 Feb;23(3):1665. PMC8836182, F2

Wnt-beta-catenin pathway. Potential mechanisms of chemotherapy resistance (ctr) in TNBC. FZD-8: Frizzled-8; NEK2B: NIMA related kinase 2; CSCs: cancer stem cells; CT: chemotherapy; TCF: T cell factor; LEF: lymphocyte enhancer factor; r.t.cs: residual tumor cells; NACT: neoadjuvant chemotherapy. ↑ increase; ↓ decrease. Also see text.

Text mining of the figure suggests these Homo sapiens genes: CTNNB1, LEF1, TCF4
